Serpina3h (MGI:MGI:2182839)
Organism: Mus musculus
Type: Gene Ontology causal activity model

Annotated activities:
- Serpina3h acts causally upstream of or within response to cytokine (occurs in bone marrow) [PMID 15795238]
- Serpina3h acts causally upstream of or within response to peptide hormone [PMID 15795238]